MUC12 (Homo sapiens): relations recorded in Comparative Toxicogenomics Database

MUC12 is affected by 17beta-estradiol [PMID 20823114]; N(alpha)-methyl-L-tryptophan [PMID 31054353]; Resveratrol [PMID 23557933]; benzo[a]pyrene [PMID 27901495, 30157460]; benzo[e]pyrene [PMID 30157460]; bucladesine [PMID 20823114]; cadmium atom [PMID 24376830]; fulvestrant [PMID 31601247]; malathion [PMID 37047231]; medroxyprogesterone acetate [PMID 20823114]; methapyrilene [PMID 30157460]; methylarsonous acid [PMID 23876855]; silicon dioxide [PMID 25895662]; valproic acid [PMID 29154799].